Reduced, Hearing leads to Increased Mortality
Key event relationship 2231, AOP-Wiki
Upstream event: Reduced, Hearing
Downstream event: Increased Mortality

Taxa (evidence): zebrafish (low)
Life stages: All life stages (low)
Sex: Unspecific (low)

Part of:
- GSK3beta inactivation leading to increased mortality via defects in developing inner ear (AOP 410)

Description:
Impaired hearing could result in an impact on ecologically relevant endpoint, such as predator avoidance and prey capture. Therefore, it can be assumed that an affect on hearing could reduce young of year survival.

Biological plausibility:
- In birds, acoustic signals play key roles in territory defense and mate attraction (Slabbekoorn and Ripmeester, 2008).
Roles of Acoustic signaling in fish (reviewed by Kasumayan 2009):
- Reproductive isolation - among fish capable of generating sound, sound emission during spawning is the most prominent life stage during which acoustic signaling occurs. Includes mate attraction, courtship, establishment of territory.
- Defensive sounds - fright and stress, alert conspecifics to potential threats.
- Organization of group/aggregative behaviors
- Feeding behaviors - in many fish conditioned reflex to the sounds of conspecifics feeding can be formed and cause orientation or attraction of fish toward their source, particularly in combination with corresponding visual stimuli and odors.

References:
- Kasumayan AO. 2009. Acoustic signaling in fish. J. Ichthyology. 49:963-1020.
- SLABBEKOORN, H. and RIPMEESTER, E. A. P. (2008), Birdsong and anthropogenic noise: implications and applications for conservation. Molecular Ecology, 17: 72–83. doi:10.1111/j.1365-294X.2007.03487.x